Flavoxate Drug Metabolism Action Pathway (SMP0143568)

Organism: Homo sapiens
Category: Metabolite Pathway / Drug Action

Compounds and other labels in the diagram:
Flavoxate